GABARAPL2
Type: protein
Organism: Homo sapiens
Identifier: P60520
Protein name: Gamma-aminobutyric acid receptor-associated protein-like 2

Curated causal relations that act on it:
ATG3 (Ubiquitin-like-conjugating enzyme ATG3) up-regulates the activity of GABARAPL2 by binding.
  Evidence (PMID 16303767; in vitro): Three human atg8 (hatg8) homologs, lc3, gabarap, and gate-16, have been characterized as modifiers in reactions mediated by hatg7 (an e1-like enzyme) and hatg3 (an e2-like enzyme)

ATG7 (Ubiquitin-like modifier-activating enzyme ATG7) up-regulates the activity of GABARAPL2 by binding.
  Evidence (PMID 16303767; in vitro): Three human atg8 (hatg8) homologs, lc3, gabarap, and gate-16, have been characterized as modifiers in reactions mediated by hatg7 (an e1-like enzyme) and hatg3 (an e2-like enzyme).

NBR1 (Next to BRCA1 gene 1 protein) up-regulates GABARAPL2 by binding.
  Evidence (PMID 19250911; Homo sapiens, HEK-293 cell): We performed glutathione s-transferase (gst) pull-down assays using extracts from hek293 cells overexpressing an ha-tagged nbr1(d50r) mutant, which lacks the ability to bind p62 (lamark et al., 2003) (figures s1a and s1b, available online), and gst fusions of six human atg8 homologs: gabarap, gabarapl1, gabarapl2, lc3a, lc3b, and lc3c. Indeed, nbr1 interacted with all these members of the mammalian atg8 protein family.

TP53INP1 (Tumor protein p53-inducible nuclear protein 1) up-regulates GABARAPL2 by binding.
  Evidence (PMID 22421968; Homo sapiens): In this work, we show that tp53inp1 is also able to interact with atg8-family proteins and to induce autophagy-dependent cell death. mammalian cells contain multiple atg8 orthologs belonging to three subfamilies: microtubule-associated protein 1 light chain 3, -aminobutyric acid receptor-associated protein (gabarap) and -aminobutyric acid receptor-associated protein like 2 (gabarapl2).

TP53INP2 (Tumor protein p53-inducible nuclear protein 2) up-regulates GABARAPL2 by binding.
  Evidence (PMID 19056683; Homo sapiens): Tp53inp2 binds to lc3 as well as to lc3-related proteins gabarap and gabarap-like2.

ATG4B (Cysteine protease ATG4B) up-regulates the activity of GABARAPL2 by cleavage.
  Evidence (PMID 16303767; in vitro): In mammals, at least three atg8 homologs, lc3, gabarap, and gate-16, have been identified (fig. 1a), all of which have structural ubiquitin folds (1416). In vivo and in vitro biochemical analyses have shown that human atg4b is an authentic cysteine protease essential for cleavage of the c terminus of each atg8 homolog to expose the c-terminal gly